Regulon: PerR regulon
Species: Lactobacillus reuteri JCM 1112
Database: RegPrecise 3
Biological process: Manganese homeostasis; Oxidative stress response; Iron homeostasis
Effector: Iron ion, (Fe2+); Manganese ion, (Mn2+); Hydrogen peroxide
Regulator family: FUR
Regulator locus tag: LAR_1232
Regulog: PerR - Lactobacillaceae
Regulator type: Transcription factor
Regulation mode: repressor
Size: 6 genes in 4 operons
Method: comparative genomics reconstruction; positions are relative to the first gene's start codon

Regulated operons:
- ahpC-ahpF. Sites: TTAGAATTGTTCTAA at -94 (score 5.6); TAAGAATGATTCTAA at -33 (score 5.7). Genes: ahpC (LAR_1019): Alkyl hydroperoxide reductase protein C (EC 1.6.4.-); ahpF (LAR_1018): Alkyl hydroperoxide reductase protein F (EC 1.6.4.-).
- pcl2-pcl1. Sites: TTTTAATGATTCTAA at -102 (score 5.4); TTATAATGATTCTAA at -38 (score 6). Genes: pcl2 (LAR_1418): Predicted membrane protein; pcl1 (LAR_1417): Predicted membrane protein.
- ycnB. Sites: TTAAAATAATTATAA at -107 (score 5.4); TAATAATTATTCTAA at -31 (score 5.6). Genes: ycnB (LAR_1231): Predicted permease.
- perR. Sites: TTAGAATAATTATTA at -107 (score 5.3); TTATAATTATTTTAA at -31 (score 5.5). Genes: perR (LAR_1232): Peroxide stress response transcriptional regulator PerR, Fur family.
